A KEGG ortholog group

Pathways
- Homologous recombination (map03440)

Diseases
- Colorectal cancer (H00020)
- Non-Hodgkin lymphoma (H02418)

Functional classification
- KEGG Orthology (KO) > Brite Hierarchies > Protein families: genetic information processing > DNA repair and recombination proteins
- DNA repair and recombination proteins > Eukaryotic type > DSBR (double strand breaks repair) > HR (homologous recombination) > Rad54 family proteins

Name of this ortholog: DNA repair and recombination protein RAD54B
KEGG ortholog K10877
Symbol: RAD54B
EC: 5.6.2.-

Genes in model organisms
- Homo sapiens (human): RAD54B
- Mus musculus (house mouse): Rad54b
- Caenorhabditis elegans (nematode): rad-54.B
- Saccharomyces cerevisiae (budding yeast): RDH54
- Rattus norvegicus (rat): Rad54b
- Danio rerio (zebrafish): rad54b
- Schizosaccharomyces pombe (fission yeast): rdh54

References
- Tanaka K et al. Human Rad54B is a double-stranded DNA-dependent ATPase and has biochemical properties different from its structural homolog in yeast, Tid1/Rdh54. Nucleic Acids Res 30:1346-53 (2002) doi:10.1093/nar/30.6.1346
- Shinohara M et al. Crossover interference in Saccharomyces cerevisiae requires a TID1/RDH54- and DMC1-dependent pathway. Genetics 163:1273-86 (2003)
